Reaction: 3 Hydroxydodecanoic 5 en acid + CoA = (R)-Hydroxydodecanoyl-5-en-CoA + H2O
Not balanced or not checked.
Compounds:
- 3 Hydroxydodecanoic 5 en acid (MNXM1092439; biggM:R_3hdd5ea)
- CoA (MNXM727276; chebi:57287), C21H32N7O16P3S, charge -4, SMILES CC(C)(COP(=O)([O-])OP(=O)([O-])OC[C@H]1O[C@@H](N2C=NC3=C2N=CN=C3N)[C@H](O)[C@@H]1OP(=O)([O-])[O-])[C@@H](O)C(=O)NCCC(=O)NCCS
- (R)-Hydroxydodecanoyl-5-en-CoA (MNXM6020; biggM:R_3hcddec5ecoa)
- H2O (WATER; mnx:WATER), H2O, charge 0, SMILES [H]O[H]

The same reaction in each source database:
- BiGG: Coenzyme A + H+ + 3 Hydroxydodecanoic 5 en acid = H2O H2O + (R)-Hydroxydodecanoyl-5-en-CoA

Names: R hydroxy acyl CoA thioesterase C121

Source identifiers: BiGG RHACOAE121
MetaNetX MNXR162545
